BN 50739
organism not stated, Comparative Toxicogenomics Database, MeSH C064509

Interactions in context:
- BN 50739 binds to and results in decreased activity of PTAFR protein (PMID 21432021)
